MIRLET7B: innate immunity interactions
Curated in InnateDB. Organism: Homo sapiens.

TLR4 interacts with MIRLET7B (transcriptional regulation; MIRLET7B rna, TLR4 rna). enzymatic study, epithelial cell, embryonic kidney cell line, PMID 23437218